Organism: Xylella fastidiosa (strain 9a5c)

Sub-pathway: 7,8-dihydroneopterin triphosphate from GTP
Step 1 of 1: GTP cyclohydrolase 1, gene folE (XF_1983), UniProt Q9PC02, EC 3.5.4.16
  GTP + H2O = 7,8-dihydroneopterin 3'-triphosphate + formate + H(+) [RHEA:17473]
  Evidence for the pathway: by sequence model
Step 1 of 1: GTP cyclohydrolase FolE2, gene folE2 (XF_2096), UniProt Q9PBP4, EC 3.5.4.16
  GTP + H2O = 7,8-dihydroneopterin 3'-triphosphate + formate + H(+) [RHEA:17473]
  Evidence for the pathway: by sequence model

Pathway: 7,8-dihydroneopterin triphosphate biosynthesis (cofactor biosynthesis) in Xylella fastidiosa (strain 9a5c).
